Metabolism

Organism: Bacillus subtilis 168
Source: SubtiWiki functional category

Sub-categories: Electron transport and ATP synthesis; Carbon metabolism; Amino acid/ nitrogen metabolism; Lipid metabolism; Nucleotide metabolism; Additional metabolic pathways; Detoxification reactions
